Metabolic construction of the putative pathway for AOM coupled to Fe(III) reduction in “M
A methanotrophic archaeon couples anaerobic oxidation of methane to Fe(III) reduction. Chen Cai, et al. ISME J. 2018 Aug;12(8):1929-1939. PMC6052012, F4

Metabolic construction of the putative pathway for AOM coupled to Fe(III) reduction in “M. ferrireducens“. Electrons from methane are generated through the “reverse methanogenesis” pathway and transferred to the menaquinone pool (MK/MKH2) via the Fpo and Hdr complexes, which oxidise F420H2 and CoM-SH+CoB-SH, respectively. CoM-SH and CoB-SH can be oxidised by the HdrDE complex [] or the cytoplasmic HdrABC–FrhB complex that also reoxidise ferredoxin and reduce two F420 []. Reducing equivalents are transferred via the menaquinone:cytochrome c oxidoreductases to MHCs located outside the cytoplasm to reduce the Fe(III) oxides. Abbreviations for enzymes and co-factors: H4MPT, tetrahydromethanopterin; MFR, methanofuran; Fwd, formyl-methanofuran dehydrogenase; Ftr, formylmethanofuran/H4MPT formyltransferase; Mch, methenyl-H4MPT cyclohydrolase; Mtd, F420-dependent methylene H4MPT dehydrogenase; Mer, F420-dependent methylene-H4MPT reductase; Mtr, Na+-translocating methyl-H4MPT:coenzyme M methyltransferase; Mcr, methyl-coenzyme M reductase; Fpo, F420H2 dehydrogenase; MK, menaquinone; CoB-SH, coenzyme B; CoM-SH, coenzyme M; Fd, ferredoxin; Hdr, heterodisulfide reductase; FrhB, F420-reducing hydrogenase subunit B; Cytb, b-type cytochrome; NrfD, polysulfide reductase subunit D; FeS, ferredoxin iron sulfur protein. The MHCs are denoted in as blue and the number of hemes are indicated as red diamonds. Normalised gene expression is indicated as TPM. More information on the metabolism in ANME archaea can be found in the previous reviews [, ]

Possible Homo sapiens genes, matched automatically to the figure's text: MT-CYB, MTR, C2
